Curated chemical-gene interactions, Comparative Toxicogenomics Database
Organism: Mus musculus

The compound results in increased activity of protein:
- Trpc6 (PMID 11179201)

Compound: 1,2-dioctanoylglycerol (MeSH C044295)
